chrysophanol biosynthesis

1 reaction in ModelSEED biochemistry, ordered through shared intermediates.

1. RXN-8404.c (rxn24899): NADPH + H+ + Emodin <=> H2O + NADP + Chrysophanol. dG'0 -8.0 +/- 0.5 kcal/mol (eQuilibrator)

Classes: Quinone Secondary Metabolite Biosynthesis; Phenylpropanoid Derivative Biosynthesis; Secondary Metabolite Biosynthesis